One subsystem of iAM_Pf480, a genome-scale metabolic model of Plasmodium falciparum 3D7: 2 reactions and 2 genes.
The model file names no subsystems; reactions are grouped by the subsystem or pathway that their identifiers have in BiGG, VMH, KEGG or MetaCyc, so a group may be only a fragment of its pathway.

- H+ + Palmitoyl-CoA (n-C16:0CoA) + L-Serine -> 3 Dehydrosphinganine + CO2 + CoA in the cytosol. Serine C palmitoyltransferase (EC 2.3.1.50), encoded by SPT [PF3D7_1415700]. Rhea 14761, 14763; KEGG R01281; MetaNetX MNXR104347.
- 3 Dehydrosphinganine + H+ + NADPH -> NADP+ + Sphinganine in the cytosol. 3 Dehydrosphinganine reductase (EC 1.1.1.102), encoded by PF3D7_0409500. Rhea 22641, 22640; KEGG R02978; MetaNetX MNXR94866.

Subsystem: Sphingolipid metabolism